MNXR123992: lysine:cadaverine antiport

Reaction: L-lysine (MNXM1364268) [side 1] + cadaverine (MNXM943) [side 2] = L-lysine (MNXM1364268) [side 2] + cadaverine (MNXM943) [side 1]
Mass and charge balanced. Transport between compartments.
Compounds:
- L-lysine (MNXM1364268; chebi:32551), C6H15N2O2, charge 1, SMILES [NH3+]CCCC[C@H]([NH3+])C(=O)[O-]
- cadaverine (MNXM943; chebi:58384), C5H16N2, charge 2, SMILES [NH3+]CCCCC[NH3+]

The same reaction in each source database:
- MetaCyc TRANS-RXN-68 (lysine:cadaverine antiport): cadaverine [inside] + L-lysine [outside] <=> cadaverine [outside] + L-lysine [inside]
- Rhea 28895: cadaverine(in) + L-lysine(out) = cadaverine(out) + L-lysine(in)
- ModelSEED rxn29100 (TRANS-RXN-68.cp; lysine:cadaverine antiport): L-Lysine [outside] + Cadaverine [inside] = L-Lysine [inside] + Cadaverine [outside]
